FOXK1 (forkhead box K1)
Homo sapiens, CollecTRI

Content: signed transcription factor to target gene interactions collected from curated and text-mined resources

Activated targets (1):
- TNF (tumor necrosis factor): GEREDB; PMID 11179036

Repressed targets (1):
- CTSA (cathepsin A): ExTRI, NTNU curated; PMID 17670796

Targets with no sign in the literature, counted as activated by default (1):
- SCN5A (sodium voltage-gated channel alpha subunit 5): ExTRI, NTNU curated; PMID 10551797
